Caption: DHODH inhibitors regulate metabolism, endothelial function, and immune responsesDHODH inhibitors attenuate FFA-induced lipid accumulation in hepatocytes by activating AMPK signaling and suppressing the DHODH pathway, which promotes eNOS phosphorylation to enhance NO production and improve endothelial function. Additionally, DHODH inhibition disrupts de novo pyrimidine synthesis, preventing TNaive from differentiating into Teff and reducing the release of inflammatory cytokines
Paper: DHODH-mediated mitochondrial redox homeostasis: a novel ferroptosis regulator and promising therapeutic target. Jinghao Cao, et al. Redox Biol. 2025 Sep;85(NA). PMC12314334, F4
Pathway figure: DHODH-mediated mitochondrial redox homeostasis: a novel ferroptosis regulator and promising therapeutic target
